ISYNA1 (Homo sapiens): relations recorded in PathBank
Pathway Commons derived these pairs by rule from the database's reactions. Any PMIDs belong to those reactions, and may not test the pair.

ISYNA1 catalyses a step that follows the step catalysed by G6PC1; GCK [PMID 8325892, 15024000]; GPI [PMID 2241164, 8530082, 12941308, 19064002]; HK2 [PMID 2177945, 12941308, 15024000, 21177945]; PGM1 [PMID 2533352, 4829444, 12941308, 15024000].